Relations of Homo sapiens TPPP2 in Comparative Toxicogenomics Database, through Pathway Commons

TPPP2 is affected by Arsenic [PMID 25304211]; Resveratrol [PMID 23557933]; benzo[a]pyrene [PMID 32234424]; bis(2-ethylhexyl) phthalate [PMID 31163220]; butanal [PMID 26079696]; copper(II) sulfate [PMID 19549813]; pentanal [PMID 26079696].